D-xylulose reductase
KEGG ortholog K05351
EC: 1.1.1.9

## Reactions catalysed
- Xylitol + NAD+ <=> D-Xylulose + NADH + H+ (R01896)

## Pathways
- Pentose and glucuronate interconversions (map00040)
- Metabolic pathways (map01100)

## Functional classification
- Enzymes > 1. Oxidoreductases > 1.1  Acting on the CH-OH group of donors > 1.1.1  With NAD+ or NADP+ as acceptor > 1.1.1.9  D-xylulose reductase

## Genes in model organisms
- Saccharomyces cerevisiae (budding yeast): XYL2
- Schizosaccharomyces pombe (fission yeast): tms1

## Cross-references
- GO: 0046526

## References
- Toivari MH et al. Endogenous xylose pathway in Saccharomyces cerevisiae. Appl Environ Microbiol 70:3681-6 (2004) doi:10.1128/AEM.70.6.3681-3686.2004
